L-methionine biosynthesis via de novo pathway in Shewanella baltica (strain OS155 / ATCC BAA-1091)

Class: Amino-acid biosynthesis

Sub-pathway: O-succinyl-L-homoserine from L-homoserine
Step 1 of 1: Homoserine O-succinyltransferase, gene metAS (Sbal_1493), UniProt A3D2P8, EC 2.3.1.46
  L-homoserine + succinyl-CoA = O-succinyl-L-homoserine + CoA [RHEA:22008]
  Location: Cytoplasm
  Evidence for the pathway: by sequence model
